OptFlux repository model iMF721: Glycerolipid metabolism
Organism: an organism that the file does not name
8 reactions and 9 genes.
The model file names no subsystems; reactions are grouped by the subsystem or pathway that their identifiers have in BiGG, VMH, KEGG or MetaCyc, so a group may be only a fragment of its pathway.

1. ATP:glycerol 3-phosphotransferase, EC 2.7.1.30
   ATP + Glycerol -> ADP + Glycerol-3-phosphate  (cytosol)
   Genes: (PSHAa0190) or (PSHAb0551)

2. acyl-CoA:sn-glycerol-3-phosphate 1-O-acyltransferase, EC 2.3.1.15
   Glycerol-3-phosphate + Acyl-CoA <-> CoA + 1-Acyl-sn-glycerol 3-phosphate  (cytosol)
   Genes: PSHAa2584

3. 1-acylglycerol-3-phosphate O-acyltransferase, EC 2.3.1.51
   Acyl-CoA + 1-Acyl-sn-glycerol 3-phosphate <-> CoA + 1,2-diacyl-sn-glycerol 3-phosphate  (cytosol)
   Genes: PSHAa2584

4. ATP:1,2-diacylglycerol 3-phosphotransferase, EC 2.7.1.107
   ATP + 1,2-Diacyl-sn-glycerol <-> ADP + 1,2-diacyl-sn-glycerol 3-phosphate  (cytosol)
   Genes: PSHAa2786

5. 1,2-Diacyl-sn-glycerol 3-phosphate phosphohydrolase, EC 3.1.3.4, 3.1.3.81
   H2O + 1,2-diacyl-sn-glycerol 3-phosphate -> H+ + Phosphate + 1,2-Diacyl-sn-glycerol  (cytosol)
   Genes: GapFill

6. Glycerol:NAD+ oxidoreductase, EC 1.1.1.2
   NAD + Glycerol <-> NADH + H+ + D-Glyceraldehyde  (cytosol)
   Genes: (PSHAa2208) or (PSHAa1488) or (PSHAb0511)

7. D-Glyceraldehyde:NAD+ oxidoreductase, EC 1.2.1.3
   H2O + NAD + D-Glyceraldehyde <-> NADH + 2 H+ + Glycerate  (cytosol)
   Genes: PSHAb0219

8. Triacylglycerol synthesis, EC 2.3.1.20
   Myristoyl-CoA + octadenoyl-acp <-> Triglyceride  (cytosol)
   Genes: GapFill

Genes: PSHAa0190, PSHAb0551, PSHAb0219, PSHAa2208, PSHAa1488, PSHAb0511, PSHAa2786, GapFill, PSHAa2584